Relations of Homo sapiens SPAG9 in PhosphoSitePlus, through Pathway Commons

SPAG9 has its phosphorylation controlled by CDK2 [PMID 18669648, 18847512, 19276368, 21712546, 23186163, 23312004 and 3 more].